Reaction: 1,2-Diacyl-sn-glycerol(16:1(9Z)/16:0) (MNXM1091520) + Phosphatidylethanolamine(16:1(9Z)/20:5(5Z,8Z,11Z,14Z,17Z)) (MNXM1093863) = Triacylglycerol (16:1(9Z)/16:0/20:5(5Z,8Z,11Z,14Z,17Z)) (MNXM1094193) + a 1-acyl-sn-glycero-3-phosphoethanolamine (n-C16:1) (MNXM6601)
Not balanced or not checked.

The same reaction in each source database:
- BiGG: 1-Acyl-sn-glycero-3-phosphoethanolamine (n-C16:1) + Triacylglycerol (16:1(9Z)/16:0/20:5(5Z,8Z,11Z,14Z,17Z)) = 1,2-Diacyl-sn-glycerol(16:1(9Z)/16:0) + Phosphatidylethanolamine(16:1(9Z)/20:5(5Z,8Z,11Z,14Z,17Z))

Names: Phospholipid: diacylglycerol acyltransferase (16:1(9Z)/16:0/20:5(5Z,8Z,11Z,14Z,17Z))

Source identifiers: BiGG PLDAGAT_HDE_PALM_EPA_PE_11_c
MetaNetX MNXR161477
